WEE2 (WEE2 oocyte meiosis inhibiting kinase)
Sus scrofa, PhosphoSitePlus regulatory sites

Protein type: EC 2.7.10.2; KINASE; Kinase, protein; Protein kinase, Other; Protein kinase, Ser/Thr (non-receptor); Protein kinase, tyrosine (non-receptor)
UniProt: A4PES0

Modified sites with a known effect (1):
- S77 phosphorylation: PQVKDRAsPDQGLRT | function: intracellular localization; enzymatic activity, induced | process: cell cycle regulation | PMID 21123961
